RHEA:46012: malate dehydrogenase (quinone)

Enzyme classification: EC 1.1.5.4, malate dehydrogenase (quinone)
Equation: (S)-malate + a quinone = a quinol + oxaloacetate
Left side:
- (S)-malate [(S)-malate(2−)]: CHEBI:15589; formula C4H4O5, charge -2; SMILES O=C([O-])C[C@H](O)C(=O)[O-]
- a quinone [1,4-benzoquinones]: CHEBI:132124; formula C6O2R4, charge 0; SMILES [1*]C1=C([2*])C(=O)C([3*])=C([4*])C1=O
Right side:
- a quinol [hydroquinones]: CHEBI:24646; formula C6H2O2R4, charge 0; SMILES [1*]c1c([2*])c(O)c([3*])c([4*])c1O
- oxaloacetate [oxaloacetate(2−)]: CHEBI:16452; formula C4H2O5, charge -2; SMILES O=C([O-])CC(=O)C(=O)[O-]
Reaction SMILES (left to right): O=C([O-])C[C@H](O)C(=O)[O-].[1*]C1=C([2*])C(=O)C([3*])=C([4*])C1=O>>[1*]C1=C(O)C([4*])=C([3*])C(O)=C1[2*].O=C([O-])CC(=O)C(=O)[O-]
Status: approved, chemically balanced.
Gene Ontology function: GO:0008924 L-malate dehydrogenase (quinone) activity
Cross-references: EcoCyc MALATE-DEHYDROGENASE-ACCEPTOR-RXN; MetaCyc MALATE-DEHYDROGENASE-ACCEPTOR-RXN; KEGG R00361
General form of 2 reaction(s):
- ubiquinone-8 + (S)-malate = ubiquinol-8 + oxaloacetate (RHEA:29083)
- a menaquinone + (S)-malate = a menaquinol + oxaloacetate (RHEA:30095)

Enzymes curated in Swiss-Prot (184 proteins, 169 organisms):
- Acinetobacter baumannii (strain AB0057): mqo, Probable malate:quinone oxidoreductase (B7I894; by sequence model)
- Acinetobacter baumannii (strain AB307-0294): mqo, Probable malate:quinone oxidoreductase (B7GYG6; by sequence model)
- Acinetobacter baumannii (strain ACICU): mqo, Probable malate:quinone oxidoreductase (B2HV78; by sequence model)
- Acinetobacter baumannii (strain ATCC 17978 / DSM 105126 / CIP 53.77 / LMG 1025 / NCDC KC755 / 5377): mqo, Probable malate:quinone oxidoreductase (A3M361; by sequence model)
- Acinetobacter baumannii (strain AYE): mqo, Probable malate:quinone oxidoreductase (B0V946; by sequence model)
- Acinetobacter baylyi (strain ATCC 33305 / BD413 / ADP1): mqo, Probable malate:quinone oxidoreductase (Q6FDG0; by sequence model)
- Actinobacillus pleuropneumoniae serotype 3 (strain JL03): mqo, Probable malate:quinone oxidoreductase (B0BR13; by sequence model)
- Actinobacillus pleuropneumoniae serotype 5b (strain L20): mqo, Probable malate:quinone oxidoreductase (A3N262; by sequence model)
- Actinobacillus pleuropneumoniae serotype 7 (strain AP76): mqo, Probable malate:quinone oxidoreductase (B3H2E6; by sequence model)
- Agrobacterium fabrum (strain C58 / ATCC 33970) (Agrobacterium tumefaciens (strain C58)): mqo, Probable malate:quinone oxidoreductase (Q8UH73; by sequence model)
- Azorhizobium caulinodans (strain ATCC 43989 / DSM 5975 / JCM 20966 / LMG 6465 / NBRC 14845 / NCIMB 13405 / ORS 571): mqo, Probable malate:quinone oxidoreductase (A8I2M2; by sequence model)
- Bacillus anthracis: mqo, Probable malate:quinone oxidoreductase (Q81P44; by sequence model)
- Bacillus anthracis (strain A0248): mqo, Probable malate:quinone oxidoreductase (C3NZS9; by sequence model)
- Bacillus anthracis (strain CDC 684 / NRRL 3495): mqo, Probable malate:quinone oxidoreductase (C3LEY8; by sequence model)
- Bacillus cereus (strain 03BB102): mqo, Probable malate:quinone oxidoreductase (C1EYZ6; by sequence model)
- Bacillus cereus (strain AH187): mqo, Probable malate:quinone oxidoreductase (B7HVJ1; by sequence model)
- Bacillus cereus (strain AH820): mqo, Probable malate:quinone oxidoreductase (B7JSX2; by sequence model)
- Bacillus cereus (strain ATCC 10987 / NRS 248): mqo, Probable malate:quinone oxidoreductase (Q735Z0; by sequence model)
- Bacillus cereus (strain ATCC 14579 / DSM 31 / CCUG 7414 / JCM 2152 / NBRC 15305 / NCIMB 9373 / NCTC 2599 / NRRL B-3711): mqo, Probable malate:quinone oxidoreductase (Q81C25; by sequence model)
- Bacillus cereus (strain B4264): mqo, Probable malate:quinone oxidoreductase (B7H655; by sequence model)
- Bacillus cereus (strain G9842): mqo, Probable malate:quinone oxidoreductase (B7ILI6; by sequence model)
- Bacillus cereus (strain Q1): mqo, Probable malate:quinone oxidoreductase (B9J484; by sequence model)
- Bacillus cereus (strain ZK / E33L): mqo, Probable malate:quinone oxidoreductase (Q639Y8; by sequence model)
- Bacillus cytotoxicus (strain DSM 22905 / CIP 110041 / 391-98 / NVH 391-98): mqo, Probable malate:quinone oxidoreductase (A7GQI9; by sequence model)
- Bacillus mycoides (strain KBAB4) (Bacillus weihenstephanensis): mqo, Probable malate:quinone oxidoreductase (A9VJG1; by sequence model)
- Bacillus thuringiensis (strain Al Hakam): mqo, Probable malate:quinone oxidoreductase (A0RFE8; by sequence model)
- Bacillus thuringiensis subsp. konkukian (strain 97-27): mqo, Probable malate:quinone oxidoreductase (Q6HHE0; by sequence model)
- Baumannia cicadellinicola subsp. Homalodisca coagulata: mqo, Probable malate:quinone oxidoreductase (Q1LU84; by sequence model)
- Blochmanniella floridana: mqo, Probable malate:quinone oxidoreductase (Q7VRS0; by sequence model)
- Blochmanniella pennsylvanica (strain BPEN): mqo, Probable malate:quinone oxidoreductase (Q492E3; by sequence model)
- Bordetella avium (strain 197N): mqo, Probable malate:quinone oxidoreductase (Q2KX12; by sequence model)
- Bradyrhizobium diazoefficiens (strain JCM 10833 / BCRC 13528 / IAM 13628 / NBRC 14792 / USDA 110): mqo, Probable malate:quinone oxidoreductase (Q89XM4; by sequence model)
- Brevibacillus brevis (strain 47 / JCM 6285 / NBRC 100599): mqo, Probable malate:quinone oxidoreductase (C0Z9W8; by sequence model)
- Burkholderia cenocepacia (strain HI2424): mqo, Probable malate:quinone oxidoreductase (A0AWY9; by sequence model)
- Burkholderia lata (strain ATCC 17760 / DSM 23089 / LMG 22485 / NCIMB 9086 / R18194 / 383): mqo, Probable malate:quinone oxidoreductase (Q390Q5; by sequence model)
- Burkholderia orbicola (strain AU 1054): mqo, Probable malate:quinone oxidoreductase (Q1BKI8; by sequence model)
- Campylobacter jejuni subsp. jejuni serotype O:2 (strain ATCC 700819 / NCTC 11168): mqo, Probable malate:quinone oxidoreductase (P56954)
- Chromohalobacter israelensis (strain ATCC BAA-138 / DSM 3043 / CIP 106854 / NCIMB 13768 / 1H11) (Chromohalobacter salexigens): mqo, Probable malate:quinone oxidoreductase (Q1QUD2; by sequence model)
- Citrobacter koseri (strain ATCC BAA-895 / CDC 4225-83 / SGSC4696): mqo, Probable malate:quinone oxidoreductase (A8AE07; by sequence model)
- Clavibacter michiganensis subsp. michiganensis (strain NCPPB 382): mqo, Probable malate:quinone oxidoreductase (A5CPE3; by sequence model)
- Clavibacter sepedonicus (Clavibacter michiganensis subsp. sepedonicus): mqo, Probable malate:quinone oxidoreductase (B0RIH2; by sequence model)
- Corynebacterium aurimucosum (strain ATCC 700975 / DSM 44827 / CIP 107346 / CN-1) (Corynebacterium nigricans): mqo, Probable malate:quinone oxidoreductase (C3PH30; by sequence model)
- Corynebacterium diphtheriae (strain ATCC 700971 / NCTC 13129 / Biotype gravis): mqo, Probable malate:quinone oxidoreductase (Q6NGL9; by sequence model)
- Corynebacterium efficiens (strain DSM 44549 / YS-314 / AJ 12310 / JCM 11189 / NBRC 100395): mqo, Probable malate:quinone oxidoreductase (Q8FP91)
- Corynebacterium glutamicum (strain ATCC 13032 / DSM 20300 / JCM 1318 / BCRC 11384 / CCUG 27702 / LMG 3730 / NBRC 12168 / NCIMB 10025 / NRRL B-2784 / 534): mqo, Malate:quinone oxidoreductase (O69282)
- Corynebacterium glutamicum (strain R): mqo, Probable malate:quinone oxidoreductase (A4QF08; by sequence model)
- Corynebacterium jeikeium (strain K411): mqo, Probable malate:quinone oxidoreductase (Q4JV42; by sequence model)
- Cronobacter sakazakii (strain ATCC BAA-894) (Enterobacter sakazakii): mqo, Probable malate:quinone oxidoreductase (A7MNG1; by sequence model)
- Enterobacter sp. (strain 638): mqo, Probable malate:quinone oxidoreductase (A4WCM3; by sequence model)
- Escherichia coli (strain 55989 / EAEC): mqo, Probable malate:quinone oxidoreductase (B7LAN4; by sequence model)
- Escherichia coli (strain ATCC 8739 / DSM 1576 / NBRC 3972 / NCIMB 8545 / WDCM 00012 / Crooks): mqo, Probable malate:quinone oxidoreductase (B1IY62; by sequence model)
- Escherichia coli (strain K12 / DH10B): mqo, Probable malate:quinone oxidoreductase (B1X8A6; by sequence model)
- Escherichia coli (strain K12 / MC4100 / BW2952): mqo, Probable malate:quinone oxidoreductase (C4ZU53; by sequence model)
- Escherichia coli (strain K12): mqo, Malate:quinone oxidoreductase (P33940)
- Escherichia coli (strain SE11): mqo, Probable malate:quinone oxidoreductase (B6I1A8; by sequence model)
- Escherichia coli (strain SMS-3-5 / SECEC): mqo, Probable malate:quinone oxidoreductase (B1LKV7; by sequence model)
- Escherichia coli (strain UTI89 / UPEC): mqo, Probable malate:quinone oxidoreductase (Q1R9K7; by sequence model)
- Escherichia coli O127:H6 (strain E2348/69 / EPEC): mqo, Probable malate:quinone oxidoreductase (B7UFM4; by sequence model)
- Escherichia coli O139:H28 (strain E24377A / ETEC): mqo, Probable malate:quinone oxidoreductase (A7ZP32; by sequence model)
- Escherichia coli O157:H7: mqo, Malate:quinone oxidoreductase (Q8XE45; by sequence model)
- Escherichia coli O157:H7 (strain EC4115 / EHEC): mqo, Probable malate:quinone oxidoreductase (B5YX02; by sequence model)
- Escherichia coli O17:K52:H18 (strain UMN026 / ExPEC): mqo, Probable malate:quinone oxidoreductase (B7N5H2; by sequence model)
- Escherichia coli O1:K1 / APEC: mqo, Probable malate:quinone oxidoreductase (A1AD63; by sequence model)
- Escherichia coli O45:K1 (strain S88 / ExPEC): mqo, Probable malate:quinone oxidoreductase (B7MFC3; by sequence model)
- Escherichia coli O6:H1 (strain CFT073 / ATCC 700928 / UPEC): mqo, Probable malate:quinone oxidoreductase (Q8FFQ5; by sequence model)
- Escherichia coli O6:K15:H31 (strain 536 / UPEC): mqo, Probable malate:quinone oxidoreductase (Q0TFN1; by sequence model)
- Escherichia coli O7:K1 (strain IAI39 / ExPEC): mqo, Probable malate:quinone oxidoreductase (B7NN21; by sequence model)
- Escherichia coli O8 (strain IAI1): mqo, Probable malate:quinone oxidoreductase (B7M5Q1; by sequence model)
- Escherichia coli O81 (strain ED1a): mqo, Probable malate:quinone oxidoreductase (B7MXP1; by sequence model)
- Escherichia coli O9:H4 (strain HS): mqo, Probable malate:quinone oxidoreductase (A8A273; by sequence model)
- Escherichia fergusonii (strain ATCC 35469 / DSM 13698 / CCUG 18766 / IAM 14443 / JCM 21226 / LMG 7866 / NBRC 102419 / NCTC 12128 / CDC 0568-73): mqo, Probable malate:quinone oxidoreductase (B7LMB2; by sequence model)
- Exiguobacterium artemiae (strain DSM 17290 / CCUG 55495 / CIP 109462 / JCM 13490 / 255-15) (Exiguobacterium sibiricum): mqo, Probable malate:quinone oxidoreductase (B1YG64; by sequence model)
- Exiguobacterium sp. (strain ATCC BAA-1283 / AT1b): mqo, Probable malate:quinone oxidoreductase (C4L056; by sequence model)
- Flavobacterium johnsoniae (strain ATCC 17061 / DSM 2064 / JCM 8514 / BCRC 14874 / CCUG 350202 / NBRC 14942 / NCIMB 11054 / UW101) (Cytophaga johnsonae): mqo, Probable malate:quinone oxidoreductase (A5FGX2; by sequence model)
- Flavobacterium psychrophilum (strain ATCC 49511 / DSM 21280 / CIP 103535 / JIP02/86): mqo, Probable malate:quinone oxidoreductase (A6H0E6; by sequence model)
- Geobacillus kaustophilus (strain HTA426): mqo, Probable malate:quinone oxidoreductase (Q5L055; by sequence model)
- Geobacillus sp. (strain WCH70): mqo, Probable malate:quinone oxidoreductase (C5DAE0; by sequence model)
- Geobacillus thermodenitrificans (strain NG80-2): mqo, Probable malate:quinone oxidoreductase (A4IMR6; by sequence model)
- Gluconobacter oxydans (strain 621H) (Gluconobacter suboxydans): mqo, Probable malate:quinone oxidoreductase (Q5FP90; by sequence model)
- Granulibacter bethesdensis (strain ATCC BAA-1260 / CGDNIH1): mqo, Probable malate:quinone oxidoreductase (Q0BTB0; by sequence model)
- Haemophilus ducreyi (strain 35000HP / ATCC 700724): mqo, Probable malate:quinone oxidoreductase (Q7VPC3; by sequence model)
- Hahella chejuensis (strain KCTC 2396): mqo, Probable malate:quinone oxidoreductase (Q2SF51; by sequence model)
- Halalkalibacterium halodurans (strain ATCC BAA-125 / DSM 18197 / FERM 7344 / JCM 9153 / C-125) (Bacillus halodurans): mqo, Probable malate:quinone oxidoreductase (Q9Z9Q7; by sequence model)
- Helicobacter acinonychis (strain Sheeba): mqo, Probable malate:quinone oxidoreductase (Q17VT7; by sequence model)
- Helicobacter hepaticus (strain ATCC 51449 / 3B1): mqo, Probable malate:quinone oxidoreductase (Q7VFF6; by sequence model)
- Helicobacter pylori (strain ATCC 700392 / 26695) (Campylobacter pylori): mqo, Malate:quinone oxidoreductase (O24913)
- Helicobacter pylori (strain HPAG1): mqo, Probable malate:quinone oxidoreductase (Q1CV68; by sequence model)
- Helicobacter pylori (strain J99 / ATCC 700824) (Campylobacter pylori J99): mqo, Malate:quinone oxidoreductase (Q9ZMY5)
- Helicobacter pylori (strain P12): mqo, Probable malate:quinone oxidoreductase (B6JPI8; by sequence model)
- Klebsiella pneumoniae: mqo, Probable malate:quinone oxidoreductase (O32719)
- Kocuria rhizophila (strain ATCC 9341 / DSM 348 / NBRC 103217 / DC2201): mqo, Probable malate:quinone oxidoreductase (B2GFJ0; by sequence model)
- Leifsonia xyli subsp. xyli (strain CTCB07): mqo, Probable malate:quinone oxidoreductase (Q6AGY2; by sequence model)
- Lysinibacillus sphaericus (strain C3-41): mqo, Probable malate:quinone oxidoreductase (B1HNU2; by sequence model)
- Methylobacillus flagellatus (strain ATCC 51484 / DSM 6875 / VKM B-1610 / KT): mqo, Probable malate:quinone oxidoreductase (Q1GXL1; by sequence model)
- Micrococcus luteus (strain ATCC 4698 / DSM 20030 / JCM 1464 / CCM 169 / CCUG 5858 / IAM 1056 / NBRC 3333 / NCIMB 9278 / NCTC 2665 / VKM Ac-2230) (Micrococcus lysodeikticus): mqo, Probable malate:quinone oxidoreductase (C5CAA3; by sequence model)
- Mycobacterium bovis (strain ATCC BAA-935 / AF2122/97): mqo, Probable malate:quinone oxidoreductase (P65420)
- Mycobacterium bovis (strain BCG / Pasteur 1173P2): mqo, Probable malate:quinone oxidoreductase (A1KMJ5; by sequence model)
- Mycobacterium bovis (strain BCG / Tokyo 172 / ATCC 35737 / TMC 1019): mqo, Probable malate:quinone oxidoreductase (C1AFW6; by sequence model)
- Mycobacterium marinum (strain ATCC BAA-535 / M): mqo, Probable malate:quinone oxidoreductase (B2HJU4; by sequence model)
- Mycobacterium sp. (strain JLS): mqo, Probable malate:quinone oxidoreductase (A3PY62; by sequence model)
- Mycobacterium sp. (strain KMS): mqo, Probable malate:quinone oxidoreductase (A1UEQ5; by sequence model)
- Mycobacterium sp. (strain MCS): mqo, Probable malate:quinone oxidoreductase (Q1BAA7; by sequence model)
- Mycobacterium tuberculosis (strain ATCC 25177 / H37Ra): mqo, Probable malate:quinone oxidoreductase (A5U6K4; by sequence model)
- Mycobacterium tuberculosis (strain ATCC 25618 / H37Rv): mqo, Probable malate:quinone oxidoreductase (P9WJP5)
- Mycobacterium tuberculosis (strain CDC 1551 / Oshkosh): mqo, Probable malate:quinone oxidoreductase (P9WJP4)
- Mycolicibacterium gilvum (strain PYR-GCK) (Mycobacterium gilvum (strain PYR-GCK)): mqo, Probable malate:quinone oxidoreductase (A4TCE3; by sequence model)
- Mycolicibacterium paratuberculosis (strain ATCC BAA-968 / K-10) (Mycobacterium paratuberculosis): mqo, Probable malate:quinone oxidoreductase (Q73VU0; by sequence model)
- Mycolicibacterium smegmatis (strain ATCC 700084 / mc(2)155) (Mycobacterium smegmatis): mqo, Probable malate:quinone oxidoreductase (A0QVL2; by sequence model)
- Mycolicibacterium vanbaalenii (strain DSM 7251 / JCM 13017 / BCRC 16820 / KCTC 9966 / NRRL B-24157 / PYR-1) (Mycobacterium vanbaalenii): mqo, Probable malate:quinone oxidoreductase (A1T7G4; by sequence model)
- Neisseria gonorrhoeae (strain ATCC 700825 / FA 1090): mqo, Probable malate:quinone oxidoreductase (Q5F5E9; by sequence model)
- Neisseria gonorrhoeae (strain NCCP11945): mqo, Probable malate:quinone oxidoreductase (B4RQQ5; by sequence model)
- Neisseria meningitidis serogroup A / serotype 4A (strain DSM 15465 / Z2491): mqo, Probable malate:quinone oxidoreductase (Q9JWK3; by sequence model)
- Neisseria meningitidis serogroup B (strain ATCC BAA-335 / MC58): mqo, Probable malate:quinone oxidoreductase (Q9JXD7; by sequence model)
- Neisseria meningitidis serogroup C (strain 053442): mqo, Probable malate:quinone oxidoreductase (A9M485; by sequence model)
- Neisseria meningitidis serogroup C / serotype 2a (strain ATCC 700532 / DSM 15464 / FAM18): mqo, Probable malate:quinone oxidoreductase (A1KWH2; by sequence model)
- Oceanobacillus iheyensis (strain DSM 14371 / CIP 107618 / JCM 11309 / KCTC 3954 / HTE831): mqo, Probable malate:quinone oxidoreductase (Q8CV11; by sequence model)
- Paenarthrobacter aurescens (strain TC1): mqo, Probable malate:quinone oxidoreductase (A1R7M9; by sequence model)
- Parasynechococcus marenigrum (strain WH8102): mqo, Probable malate:quinone oxidoreductase (Q7U5L7; by sequence model)
- Pectobacterium atrosepticum (strain SCRI 1043 / ATCC BAA-672) (Erwinia carotovora subsp. atroseptica): mqo, Probable malate:quinone oxidoreductase (Q6D2L3; by sequence model)
- Pectobacterium carotovorum subsp. carotovorum (strain PC1): mqo, Probable malate:quinone oxidoreductase (C6DAM1; by sequence model)
- Prochlorococcus marinus (strain AS9601): mqo, Probable malate:quinone oxidoreductase (A2BPP7; by sequence model)
- Prochlorococcus marinus (strain MIT 9211): mqo, Probable malate:quinone oxidoreductase (A9BE38; by sequence model)
- Prochlorococcus marinus (strain MIT 9215): mqo, Probable malate:quinone oxidoreductase (A8G3D1; by sequence model)
- Prochlorococcus marinus (strain MIT 9301): mqo, Probable malate:quinone oxidoreductase (A3PBD7; by sequence model)
- Prochlorococcus marinus (strain MIT 9303): mqo, Probable malate:quinone oxidoreductase (A2CBH2; by sequence model)
- Prochlorococcus marinus (strain MIT 9312): mqo, Probable malate:quinone oxidoreductase (Q31CB9; by sequence model)
- Prochlorococcus marinus (strain MIT 9313): mqo, Probable malate:quinone oxidoreductase (Q7V8S6; by sequence model)
- Prochlorococcus marinus (strain MIT 9515): mqo, Probable malate:quinone oxidoreductase (A2BV78; by sequence model)
- Prochlorococcus marinus (strain NATL1A): mqo, Probable malate:quinone oxidoreductase (A2C0M6; by sequence model)
- Prochlorococcus marinus (strain NATL2A): mqo, Probable malate:quinone oxidoreductase (Q46GZ7; by sequence model)
- Prochlorococcus marinus (strain SARG / CCMP1375 / SS120): mqo, Probable malate:quinone oxidoreductase (Q7VDF8; by sequence model)
- Prochlorococcus marinus subsp. pastoris (strain CCMP1986 / NIES-2087 / MED4): mqo, Probable malate:quinone oxidoreductase (Q7V2Q2; by sequence model)
- Proteus mirabilis (strain HI4320): mqo, Probable malate:quinone oxidoreductase (B4F088; by sequence model)
- Pseudarthrobacter chlorophenolicus (strain ATCC 700700 / DSM 12829 / CIP 107037 / JCM 12360 / KCTC 9906 / NCIMB 13794 / A6) (Arthrobacter chlorophenolicus): mqo, Probable malate:quinone oxidoreductase (B8HAT7; by sequence model)
- Pseudomonas aeruginosa (strain ATCC 15692 / DSM 22644 / CIP 104116 / JCM 14847 / LMG 12228 / 1C / PRS 101 / PAO1): mqo2, Probable malate:quinone oxidoreductase 2 (Q9HVF1; by sequence model); mqo1, Probable malate:quinone oxidoreductase 1 (Q9HYF4; by sequence model)
- Pseudomonas fluorescens: mqo, Probable malate:quinone oxidoreductase (Q9S3Q5; by sequence model)
- Pseudomonas putida (strain ATCC 47054 / DSM 6125 / CFBP 8728 / NCIMB 11950 / KT2440): mqo3, Probable malate:quinone oxidoreductase 3 (Q88IS4; by sequence model); mqo2, Probable malate:quinone oxidoreductase 2 (Q88NF9; by sequence model); mqo1, Probable malate:quinone oxidoreductase 1 (Q88PU7; by sequence model)
- Pseudomonas syringae pv. tomato (strain ATCC BAA-871 / DC3000): mqo, Probable malate:quinone oxidoreductase (Q887Z4; by sequence model)
- Ralstonia nicotianae (strain ATCC BAA-1114 / GMI1000) (Ralstonia solanacearum): mqo, Probable malate:quinone oxidoreductase (Q8XRL7; by sequence model)
- Renibacterium salmoninarum (strain ATCC 33209 / DSM 20767 / JCM 11484 / NBRC 15589 / NCIMB 2235): mqo, Probable malate:quinone oxidoreductase (A9WQR6; by sequence model)
- Rhodococcus erythropolis (strain PR4 / NBRC 100887): mqo, Probable malate:quinone oxidoreductase (C0ZY77; by sequence model)
- Rhodococcus jostii (strain RHA1): mqo, Probable malate:quinone oxidoreductase (Q0S251; by sequence model)
- Rhodopseudomonas palustris (strain ATCC BAA-98 / CGA009): mqo, Probable malate:quinone oxidoreductase (Q6NA55; by sequence model)
- Rhodopseudomonas palustris (strain TIE-1): mqo, Probable malate:quinone oxidoreductase (B3QK65; by sequence model)
- Serratia proteamaculans (strain 568): mqo, Probable malate:quinone oxidoreductase (A8GBY8; by sequence model)
- Shigella boydii serotype 18 (strain CDC 3083-94 / BS512): mqo, Probable malate:quinone oxidoreductase (B2TV25; by sequence model)
- Shigella boydii serotype 4 (strain Sb227): mqo, Probable malate:quinone oxidoreductase (Q31Z33; by sequence model)
- Shigella dysenteriae serotype 1 (strain Sd197): mqo, Probable malate:quinone oxidoreductase (Q32I11; by sequence model)
- Shigella sonnei (strain Ss046): mqo, Probable malate:quinone oxidoreductase (Q3YZZ7; by sequence model)
- Sodalis glossinidius (strain morsitans): mqo, Probable malate:quinone oxidoreductase (Q2NS49; by sequence model)
- Staphylococcus aureus (strain COL): mqo2, Probable malate:quinone oxidoreductase 2 (Q5HCU5; by sequence model); mqo1, Probable malate:quinone oxidoreductase 1 (Q5HDJ0; by sequence model)
- Staphylococcus aureus (strain MRSA252): mqo2, Probable malate:quinone oxidoreductase 2 (Q6GDJ6; by sequence model); mqo1, Probable malate:quinone oxidoreductase 1 (Q6GE66; by sequence model)
- Staphylococcus aureus (strain MSSA476): mqo, Probable malate:quinone oxidoreductase 2 (Q6G669; by sequence model); mqo1, Probable malate:quinone oxidoreductase 1 (Q6G6V5; by sequence model)
- Staphylococcus aureus (strain MW2): mqo1, Probable malate:quinone oxidoreductase 1 (P65423; by sequence model); mqo2, Probable malate:quinone oxidoreductase 2 (Q8NUM4; by sequence model)
- Staphylococcus aureus (strain Mu50 / ATCC 700699): mqo1, Probable malate:quinone oxidoreductase 1 (P65421; by sequence model); mqo2, Probable malate:quinone oxidoreductase 2 (P65424; by sequence model)
- Staphylococcus aureus (strain N315): mqo1, Probable malate:quinone oxidoreductase 1 (P65422; by sequence model); mqo2, Probable malate:quinone oxidoreductase 2 (P99115; by sequence model)
- Staphylococcus epidermidis (strain ATCC 12228 / FDA PCI 1200): mqo4, Probable malate:quinone oxidoreductase 4 (Q8CMY4; by sequence model); mqo1, Probable malate:quinone oxidoreductase 1 (Q8CN91; by sequence model); mqo2, Probable malate:quinone oxidoreductase 2 (Q8CQ96; by sequence model); mqo3, Probable malate:quinone oxidoreductase 3 (Q8CQE8; by sequence model)
- Staphylococcus epidermidis (strain ATCC 35984 / DSM 28319 / BCRC 17069 / CCUG 31568 / BM 3577 / RP62A): mqo3, Probable malate:quinone oxidoreductase 3 (Q5HKD6; by sequence model); mqo2, Probable malate:quinone oxidoreductase 2 (Q5HKN2; by sequence model); mqo4, Probable malate:quinone oxidoreductase 4 (Q5HL19; by sequence model); mqo1, Probable malate:quinone oxidoreductase 1 (Q5HLN0; by sequence model)
- Stenotrophomonas maltophilia (strain K279a): mqo, Probable malate:quinone oxidoreductase (B2FSQ8; by sequence model)
- Synechococcus sp. (strain CC9605): mqo, Probable malate:quinone oxidoreductase (Q3ALG7; by sequence model)
- Synechococcus sp. (strain CC9902): mqo, Probable malate:quinone oxidoreductase (Q3AWX1; by sequence model)
- Synechococcus sp. (strain RCC307): mqo, Probable malate:quinone oxidoreductase (A5GRE3; by sequence model)
- Tolumonas auensis (strain DSM 9187 / NBRC 110442 / TA 4): mqo, Probable malate:quinone oxidoreductase (C4LEV7; by sequence model)
- Wigglesworthia glossinidia brevipalpis: mqo, Probable malate:quinone oxidoreductase (Q8D1V2; by sequence model)
- Wolinella succinogenes (strain ATCC 29543 / DSM 1740 / CCUG 13145 / JCM 31913 / LMG 7466 / NCTC 11488 / FDC 602W) (Vibrio succinogenes): mqo, Probable malate:quinone oxidoreductase (Q7MBG6; by sequence model)
- Xylella fastidiosa (strain 9a5c): mqo, Probable malate:quinone oxidoreductase (Q9PET6; by sequence model)
- Xylella fastidiosa (strain M12): mqo, Probable malate:quinone oxidoreductase (B0U4L2; by sequence model)
- Xylella fastidiosa (strain M23): mqo, Probable malate:quinone oxidoreductase (B2I8R2; by sequence model)
- Xylella fastidiosa (strain Temecula1 / ATCC 700964): mqo, Probable malate:quinone oxidoreductase (Q87AS0; by sequence model)

Literature: PMID:9660197, PMID:629992, PMID:10809701, PMID:234747
